blc, outer membrane lipoprotein cell division and growth lipocalin (Escherichia coli K-12)

Lipid-related gene in the LIPID MAPS Proteome Database (LMP007636). Gene ID 948670. UniProt P0A901.

Synonyms: ECK4145; JW4110; yjeL
Summary: RpoS regulon. [More information is available at EcoGene: EG12474]. The Blc protein is a globomycin-sensitive outer membrane lipoprotein . [More information is available at EcoCyc: G7837].
Function: Involved in the storage or transport of lipids necessary for membrane maintenance under stressful conditions. Displays a binding preference for lysophospholipids. {ECO:0000269 PubMed:15044022}.
Induction: By starvation and high osmolarity.
Similarity: Belongs to the calycin superfamily. Lipocalin family. {ECO:0000305}.
Subcellular Location: Cell outer membrane; Lipid-anchor.
Subunit: Homodimer. {ECO:0000269 PubMed:16920109}.
GO function: lipid binding (IEA); transporter activity (IEA)
GO process: cellular response to DNA damage stimulus (IEP)
GO component: cell outer membrane (IEA)
Domains: Calycin; Calycin-like; Lipocalin family conserved site; Lipocalin, ApoD type; Lipocalin/cytosolic fatty-acid binding domain; Lipocalin_bac